MNXR130008: alcohol dehydrogenase

Reaction: NADH + norcamphor = R-(+)-trans-Bicyclo[2.2.1]heptanol + NAD(+)
Not balanced or not checked.
EC numbers: 1.1.1.1 (alcohol dehydrogenase)

The same reaction in each source database:
- SABIO-RK 10752: NAD+ + R-(+)-trans-Bicyclo[2.2.1]heptanol = NADH + H+ + Bicyclo[2.2.1]heptanone
